Regulog: CitB - Corynebacteriaceae
Species: Corynebacteriaceae
Database: RegPrecise 3
Biological process: Citrate utilization
Effector: Citrate
Regulator family: CitB
Regulator type: Transcription factor
Regulation mode: activator
Genomes: Corynebacterium efficiens YS-314 (3 genes); Corynebacterium glutamicum ATCC 13032 (6 genes)
Most common sites: GAACTAAATGCACTTAATTC, GAATTAAGTGCATTTAGTTC, GATCATAATGCACAAAAGTC, GACTTTTGTGCATTATGATC, GAGCTTGTTGTCCAAAAGTC

Regulated gene orthologs, most conserved first:
- citH (Citrate transporter): 2 of 2 genomes (CE2906, cg0088)
- citA (Citrate transport regulation two-component system histidine kinase): 2 of 2 genomes (CE2905, cg0089)
- citB (Citrate transport regulation two-component system response regulator, LuxR family): 2 of 2 genomes (CE2904, cg0090)
- tctC (Citrate TTT family transporter, subunit C): 1 of 2 genomes (cg3127)
- tctB (Citrate TTT family transporter, subunit B): 1 of 2 genomes (cg3126)
- tctA (Citrate TTT family transporter, subunit A): 1 of 2 genomes (cg3125)
